Biology of IL-27 and its Role in the Host Immunity against Mycobacterium Tuberculosis
Biology of IL-27 and its Role in the Host Immunity against Mycobacterium Tuberculosis. Abualgasim Elgaili Abdalla, et al. Int J Biol Sci. 2015;11(2):168-175. PMC4279092, F2

Regulatory role of IL-27 in the immune response against Mycobacterium tuberculosis. (A) IL-27 induced by Mtb infection modulates macrophage response. IL-27 inhibits autophagy by inducing negative regulator factors of autophagy mTOR and Mcl-1 through PI3K/AKT and PI3K, respectively. IL-27 induces IL-10 production through Stat1/Stat3, which in turn blocks phagosomal maturation. It also suppresses TNF-α and IL-12 via Stat3 and both cytokines required for augmenting IFN-γ production by macrophages. In addition, IL-27 targeting NF-kB to inhibit IL-18 mediated IFN-γ production. Suppression of IFN-γ led to down-regulation of V-ATPase and CD63 and Capethsin D (CD) and subsequently suppression of phagosomal acidification. (B) IL-27 induced IL-10-producing type 1 regulatory T cells (Tr1) cell via Stat1/Stat3 and AhR/c-Maf pathway, which in turn suppress Th1 and Th17 cells. IL-27 directly inhibits Th17 cells by inhibiting ROR-γ expression and IL-6 signaling.

Possible Homo sapiens genes, matched automatically to the figure's text: EBI3, STAT3, CD63, MTOR, ATG13
